Reaction: H+ + NADPH + (5Z,13E)-11alpha-Hydroxy-9,15-dioxoprost-13-enoate <-> NADP+ + (5Z)-(15S)-11alpha-Hydroxy-9,15-dioxoprostanoate (SABIO-RK)
KEGG Reaction: R04557
MetaNetX Reaction: MNXR108965
Rhea Reaction: 11912 11913 11914 11915

Homo sapiens: 15-oxoprostaglandin 13-oxidase (EC 1.3.1.48), PTGR2 (Q8N8N7). Source: Structural basis for catalytic and inhibitory mechanisms of human prostaglandin reductase PTGR2 (PMID 19000823).
  (5Z,13E)-11alpha-Hydroxy-9,15-dioxoprost-13-enoate + H+ + NADPH => (5Z)-(15S)-11alpha-Hydroxy-9,15-dioxoprostanoate + NADP+; rate law Michaelis-Menten; recombinant; pH 7.5, 37 °C; concentration((5Z,13E)-11alpha-Hydroxy-9,15-dioxoprost-13-enoate) 0 to 6e-05 M, Km((5Z,13E)-11alpha-Hydroxy-9,15-dioxoprost-13-enoate) 1.121e-05 ± 1.4e-07 M, concentration(NADPH) 0.0003 M, Vmax 2.654e-06 ± 1.183e-08 mol s^-1 g^-1, concentration(unknown compound) 2e-06 M
  NADPH + (5Z,13E)-11alpha-Hydroxy-9,15-dioxoprost-13-enoate + H+ => (5Z)-(15S)-11alpha-Hydroxy-9,15-dioxoprostanoate + NADP+; rate law Michaelis-Menten; recombinant; pH 7.5, 37 °C; concentration(NADPH) 0 to 6e-05 M, concentration((5Z,13E)-11alpha-Hydroxy-9,15-dioxoprost-13-enoate) 0.0002 M, concentration(unknown compound) 2e-06 M, Km(NADPH) 1.587e-05 ± 1.71e-06 M, Vmax 1.112e-06 ± 2.267e-08 mol s^-1 g^-1
  NADPH + (5Z,13E)-11alpha-Hydroxy-9,15-dioxoprost-13-enoate + H+ => NADP+ + (5Z)-(15S)-11alpha-Hydroxy-9,15-dioxoprostanoate
  NADPH + (5Z,13E)-11alpha-Hydroxy-9,15-dioxoprost-13-enoate + H+ => (5Z)-(15S)-11alpha-Hydroxy-9,15-dioxoprostanoate + NADP+
  (5Z,13E)-11alpha-Hydroxy-9,15-dioxoprost-13-enoate + NADPH + H+ => NADP+ + (5Z)-(15S)-11alpha-Hydroxy-9,15-dioxoprostanoate
  (5Z,13E)-11alpha-Hydroxy-9,15-dioxoprost-13-enoate + H+ + NADPH => (5Z)-(15S)-11alpha-Hydroxy-9,15-dioxoprostanoate + NADP+
  H+ + NADPH + (5Z,13E)-11alpha-Hydroxy-9,15-dioxoprost-13-enoate => (5Z)-(15S)-11alpha-Hydroxy-9,15-dioxoprostanoate + NADP+; inhibited by Indomethacin
Mus musculus: 15-oxoprostaglandin 13-oxidase (EC 1.3.1.48).
  H+ + (5Z,13E)-11alpha-Hydroxy-9,15-dioxoprost-13-enoate + NADPH => NADP+ + (5Z)-(15S)-11alpha-Hydroxy-9,15-dioxoprostanoate; rate law Michaelis-Menten; recombinant; pH 7.4, 37 °C; Km((5Z,13E)-11alpha-Hydroxy-9,15-dioxoprost-13-enoate) 4.96e-05 ± 5.8e-06 M, concentration(NADPH) 0.0005 M, kcat/Km((5Z,13E)-11alpha-Hydroxy-9,15-dioxoprost-13-enoate) 3830 ± 295 M^-1 s^-1, Vmax 2.973e-06 ± 2.283e-07 katal g^-1, kcat 0.19 ± 0.015 s^-1
  (5Z,13E)-11alpha-Hydroxy-9,15-dioxoprost-13-enoate + H+ + NADPH => (5Z)-(15S)-11alpha-Hydroxy-9,15-dioxoprostanoate + NADP+; rate law Michaelis-Menten; recombinant; pH 7.4, 37 °C; kcat 0.155 ± 0.015 s^-1, Km(NADPH) 9.46e-05 ± 1.6e-05 M, kcat/Km(NADPH) 1638 ± 153.3 M^-1 s^-1, Vmax 2.412e-06 ± 2.25e-07 katal g^-1
Also curated for: Mus musculus EC 1.3.1.48 15-oxoprostaglandin 13-oxidase (PMID 17449869).